One subsystem of Zymomonas mobilis ZM4 (BioModels BIOMD0000001088), a genome-scale metabolic model of Zymomonas mobilis: 6 reactions and 5 genes.
The model assigns no subsystems; reactions are grouped by the KEGG pathway of their KEGG reaction, so a group may be only a fragment of its pathway.

1. UDP-N-acetylmuramate--alanine ligase, EC 6.3.2.8
   ATP; Adenosine 5'-triphosphate + L-Alanine; L-2-Aminopropionic acid; L-alpha-Alanine + UDP-N-acetylmuramate; UDP-N-acetyl-alpha-D-muramate; UDP-N-acetylmuramic acid; UDP-MurNAc -> ADP; Adenosine 5'-diphosphate + Orthophosphate; Phosphate; Phosphoric acid; Orthophosphoric acid + H+;Hydron + UDP-N-acetylmuramoyl-L-alanine; UDP-N-acetyl-alpha-D-muramoyl-L-alanine  (cytoplasm)
   Genes: Q9RNM7 [ZMO0832]

2. glutamic dehydrogenase, EC 1.4.1.3
   NADPH; TPNH; Reduced nicotinamide adenine dinucleotide phosphate + Ammonia; NH3 + 2-Oxoglutarate; Oxoglutaric acid; 2-Ketoglutaric acid; alpha-Ketoglutaric acid + H+;Hydron <-> H2O;Water + NADP+; NADP; Nicotinamide adenine dinucleotide phosphate; beta-Nicotinamide adenine dinucleotide phosphate; TPN; Triphosphopyridine nucleotide; beta-NADP+ + L-Glutamate; L-Glutamic acid; L-Glutaminic acid; Glutamate  (cytoplasm)

3. GMP synthase (glutamine-hydrolysing), EC 6.3.5.2
   H2O;Water + L-Glutamine; L-2-Aminoglutaramic acid <-> Ammonia; NH3 + L-Glutamate; L-Glutamic acid; L-Glutaminic acid; Glutamate  (cytoplasm)
   Genes: Q5NN19 [ZMO1267] or H2VFQ2 [ZMO1855]

4. glutamic dehydrogenase, EC 1.4.1.3
   H2O;Water + NAD+; NAD; Nicotinamide adenine dinucleotide; DPN; Diphosphopyridine nucleotide; Nadide; beta-NAD+ + L-Glutamate; L-Glutamic acid; L-Glutaminic acid; Glutamate <-> NADH; DPNH; Reduced nicotinamide adenine dinucleotide + Ammonia; NH3 + 2-Oxoglutarate; Oxoglutaric acid; 2-Ketoglutaric acid; alpha-Ketoglutaric acid + H+;Hydron  (cytoplasm)

5. glutamate racemase, EC 5.1.1.3
   L-Glutamate; L-Glutamic acid; L-Glutaminic acid; Glutamate <-> D-Glutamate; D-Glutamic acid; D-Glutaminic acid; D-2-Aminoglutaric acid  (cytoplasm)
   Genes: Q5NN89 [ZMO1197]

6. UDP-N-acetylmuramoylalanine-- D-glutamate ligase, EC 6.3.2.9
   ATP; Adenosine 5'-triphosphate + D-Glutamate; D-Glutamic acid; D-Glutaminic acid; D-2-Aminoglutaric acid + UDP-N-acetylmuramoyl-L-alanine; UDP-N-acetyl-alpha-D-muramoyl-L-alanine -> ADP; Adenosine 5'-diphosphate + Orthophosphate; Phosphate; Phosphoric acid; Orthophosphoric acid + H+;Hydron + UDP-N-acetylmuramoyl-L-alanyl-D-glutamate; UDP-N-acetyl-alpha-D-muramoyl-L-alanyl-D-glutamate  (cytoplasm)
   Genes: Q5NPA7 [ZMO0829]

Genes: Q5NN19, H2VFQ2, Q5NN89, Q5NPA7, Q9RNM7

Subsystem: D-Glutamine and D-glutamate metabolism